coniferyl-aldehyde dehydrogenase
EC 1.2.1.68
Class: Oxidoreductases > Acting on the aldehyde or oxo group of donors > With NAD+ or NADP+ as acceptor
Systematic name: coniferyl aldehyde:NAD(P)+ oxidoreductase

Reaction:
- coniferyl aldehyde + H2O + NAD(P)+ = ferulate + NAD(P)H + 2 H+

Reactions in KEGG:
- Sinapoyl aldehyde + NAD+ + H2O <=> Sinapate + NADH + H+ (R07441)
- Sinapoyl aldehyde + NADP+ + H2O <=> Sinapate + NADPH + H+ (R07442)
- Coniferyl aldehyde + H2O + NAD+ <=> Ferulate + NADH + H+ (R05700)
- Coniferyl aldehyde + H2O + NADP+ <=> Ferulate + NADPH + H+ (R05701)

Substrates:
- coniferyl aldehyde; H2O; NAD+; NADP+

Products:
- ferulate; NADH; NADPH; H+

Pathways:
- Phenylpropanoid biosynthesis (map00940)
- Biosynthesis of secondary metabolites (map01110)

Comment:
- Also oxidizes other aromatic aldehydes, but not aliphatic aldehydes.

Orthologs:
- coniferyl-aldehyde dehydrogenase (REF1, K12355): Arabidopsis ALDH2C4
- coniferyl-aldehyde dehydrogenase (K00154)

History:
- EC 1.2.1.68 created 2000

References:
- Achterholt S et al. Purification and characterization of the coniferyl aldehyde dehydrogenase from Pseudomonas sp. Strain HR199 and molecular characterization of the gene. J Bacteriol 180:4387-91 (1998) PMID:9721273
